One subsystem of iEKO11_1354, a genome-scale metabolic model of Escherichia coli KO11FL: 12 reactions and 14 genes.

1. Glucose 6-phosphate dehydrogenase, EC 1.1.1.363, 1.1.1.49
   D-Glucose 6-phosphate + NADP+ ⇌ 6-phospho-D-glucono-1,5-lactone + H+ + NADPH  (cytosol)
   Genes: EKO11_1918
   Rhea 15842, 15843; KEGG R00835; MetaNetX MNXR99907

2. 6-phosphogluconolactonase, EC 3.1.1.31
   6-phospho-D-glucono-1,5-lactone + H2O → 6-Phospho-D-gluconate + H+  (cytosol)
   Genes: EKO11_3119
   Rhea 12559, 12556; KEGG R02035; MetaNetX MNXR102539

3. 6-phosphogluconate dehydratase, EC 4.2.1.12
   6-Phospho-D-gluconate → 2-Dehydro-3-deoxy-D-gluconate 6-phosphate + H2O  (cytosol)
   Genes: EKO11_1919
   Rhea 17280, 17278; KEGG R02036; MetaNetX MNXR97898

4. 2-dehydro-3-deoxy-phosphogluconate aldolase, EC 4.1.2.14, 4.1.2.55
   2-Dehydro-3-deoxy-D-gluconate 6-phosphate → Glyceraldehyde 3-phosphate + Pyruvate  (cytosol)
   Genes: EKO11_1920
   Rhea 17092, 17091; KEGG R05605; MetaNetX MNXR97897

5. Transaldolase, EC 2.2.1.2
   Glyceraldehyde 3-phosphate + Sedoheptulose 7-phosphate ⇌ D-Erythrose 4-phosphate + D-Fructose 6-phosphate  (cytosol)
   Genes: EKO11_1274 or EKO11_3903
   Rhea 17056, 17055; KEGG R01827; MetaNetX MNXR104715

6. Sedoheptulose 1,7-bisphosphate D-glyceraldehyde-3-phosphate-lyase, EC 4.1.2.13
   Sedoheptulose 1,7-bisphosphate ⇌ Dihydroxyacetone phosphate + D-Erythrose 4-phosphate  (cytosol)
   Genes: EKO11_0806
   Rhea 30167, 30170; KEGG R01829; MetaNetX MNXR99461

7. Transketolase, EC 2.2.1.1
   D-Erythrose 4-phosphate + D-Xylulose 5-phosphate ⇌ D-Fructose 6-phosphate + Glyceraldehyde 3-phosphate  (cytosol)
   Genes: EKO11_0792 or EKO11_1273
   Rhea 27627, 27628; KEGG R01830; MetaNetX MNXR104869

8. Transketolase, EC 2.2.1.1
   Alpha-D-Ribose 5-phosphate + D-Xylulose 5-phosphate ⇌ Glyceraldehyde 3-phosphate + Sedoheptulose 7-phosphate  (cytosol)
   Genes: EKO11_0792 or EKO11_1273
   MetaNetX MNXR104868

9. Phosphofructokinase (s7p), EC 2.7.1.11
   ATP + Sedoheptulose 7-phosphate → ADP + H+ + Sedoheptulose 1,7-bisphosphate  (cytosol)
   Genes: EKO11_4399
   Rhea 31445, 31446; KEGG R01843; MetaNetX MNXR102510

10. Phosphogluconate dehydrogenase, EC 1.1.1.44, 1.1.1.351
   6-Phospho-D-gluconate + NADP+ → CO2 + NADPH + D-Ribulose 5-phosphate  (cytosol)
   Genes: EKO11_1765
   Rhea 10116, 10117; KEGG R01528; MetaNetX MNXR100389

11. Ribulose 5-phosphate 3-epimerase, EC 5.1.3.1
   D-Ribulose 5-phosphate ⇌ D-Xylulose 5-phosphate  (cytosol)
   Genes: EKO11_0359
   Rhea 13677, 13680; KEGG R01529; MetaNetX MNXR104083

12. Ribose-5-phosphate isomerase, EC 5.3.1.6
   Alpha-D-Ribose 5-phosphate ⇌ D-Ribulose 5-phosphate  (cytosol)
   Genes: EKO11_0818 or EKO11_4228
   MetaNetX MNXR104084

Genes: EKO11_1920, EKO11_1919, EKO11_1918, EKO11_0806, EKO11_1765, EKO11_4399, EKO11_3119, EKO11_0359, EKO11_0818, EKO11_4228, EKO11_1274, EKO11_3903, EKO11_0792, EKO11_1273

Subsystem: Pentose Phosphate Pathway